Methylmalonyl-CoA epimerase, mitochondrial (gene MCEE, UniProt Q2KIZ3, BMDBP00254)

Organism: Bos taurus
Type: enzyme
EC: 5.1.99.1
General function: Amino acid transport and metabolism

Reactions:
S-Methylmalonyl-CoA => R-Methylmalonyl-CoA

Pathways:
Propanoate Metabolism (SMP0087248); Threonine and 2-Oxobutanoate Degradation (SMP0087262); Valine, Leucine, and Isoleucine Degradation (SMP0087234)

Associated metabolites:
Methylmalonyl-CoA; S-Methylmalonyl-CoA